SPATA13 (Homo sapiens): relations recorded in NCI Pathway Interaction Database
The pairs below are inferred automatically from reactions and complexes. Any citations are for those, not for the pair itself.

SPATA13 changes the state of RAC1 [PMID 7479768, 7721814, 7753201, 7980444, 8276860, 8297393 and 160 more].